MNXR138713: Periplasmic Cytochromes Intracellular cytochrome electron transfer (proton coupled, 1 H+ in)

Reaction: PMF [side 1] + Ferrocytochrome C [side 2] + Periplasmic cytochromes c type oxidized [side 1] = PMF [side 2] + Periplasmic cytochromes c type - reduced [side 1] + Ferricytochrome c [side 2]
Not balanced or not checked. Transport between compartments.
Compounds:
- PMF (MNXM01; mnx:PMF), H, charge 1, SMILES [H+]
- Ferrocytochrome C (MNXM1108006; biggM:focytC), C42H52FeN8O6S2, charge 0, SMILES CNC(=O)C(N)CSC(C)C1=C2/C=C3\N=C(/C=C4[N-]C(=C\C5=N/C(=C\C(=C1C)[N-]2)C(C)=C5CCC(=O)O)\C(CCC(=O)O)=C\4C)C(C(C)SCC(N)C(=O)NC)=C3C.[Fe+2]
- Periplasmic cytochromes c type oxidized (MNXM146440; biggM:ppco)
- Periplasmic cytochromes c type - reduced (MNXM146439; biggM:ppcr)
- Ferricytochrome c (MNXM731954; biggM:ficytC), C42H52FeN8O6S2, charge 1, SMILES CNC(=O)C(N)CSC(C)C1=C2/C=C3\N=C(/C=C4[N-]C(=C\C5=N/C(=C\C(=C1C)[N-]2)C(C)=C5CCC(=O)O)\C(CCC(=O)O)=C\4C)C(C(C)SCC(N)C(=O)NC)=C3C.[Fe+3]

The same reaction in each source database:
- BiGG PPCCYTC1pp (Periplasmic Cytochromes Intracellular cytochrome electron transfer (proton coupled, 1 H+ in)): H+ [cytosol] + Ferricytochrome c [cytosol] + Periplasmic cytochromes c type - reduced [periplasm] = H+ [periplasm] + Ferrocytochrome C [cytosol] + Periplasmic cytochromes c type oxidized [periplasm]
